Possible Homo sapiens genes, matched automatically to the figure's text: ATP8B1, PRKAA1, ALDH1A2, ABCA1, LAMP1, LIPA, ATG5, ATG7, ATG12, ABCG1, LCAT

Caption: ABCA1, a major transporter that regulates HDL biogenesis and cholesterol efflux in macrophages accumulated in the artery wall, is regulated by a number of miRNAs including miR-33. miR-33 controls numerous steps of the reverse cholesterol transport pathway by regulating the expression of numerous genes associated with HDL biogenesis (ABCA1), cholesterol efflux in peripheral tissues including macrophages and cardiac fibroblasts [ABCA1 and ABCG1 (only in rodents)] and bile acid synthesis (CYP7A1) and secretion (ABCB11 and ATP8B1)in liver. In addition, miR-33 also promotes lipid accumulation in macrophages and favors Mtb survival by targeting the expression of key autophagy effectors ATG5, ATG7, ATG12, LAMP-1 and LIPA and controls macrophage polarization by regulating the expression of PRKAA1, AMPK and ALDH1A2. In addition to miR-33, ABCA1 is highly regulated at the post-transcriptional level in several tissues by numerous miRNAs including miR-148a, miR-144, miR-101, miR-128, miR-27a/b, miR-302a and miR-10b. Free cholesterol in nascent HDL is further esterified to cholesteryl esters by lecithin-cholesterol acyltransferase (LCAT) leading to the formation of mature HDL particles. HDL particles deliver cholesterol to the liver via the SRB1 receptor, which is also regulated by several miRNAs including miR-185, miR-223, and miR-96. This figure was performed using the Servier Medical Art illustration resources.
Paper: microRNAs and lipid metabolism. Binod Aryal, et al. Curr Opin Lipidol. ;28(3):273-280. PMC5667558, Figure
Pathway figure: microRNAs and lipid metabolism
